Reaction: N-acetylneuraminate (MNXM1106046) + acetate (MNXM26) = N-Acetyl-O-acetylneuraminate (MNXM740041) + H2O (WATER)
Not balanced or not checked.
Compounds:
- N-acetylneuraminate (MNXM1106046; chebi:35418), C11H18NO9, charge -1, SMILES CC(=O)N[C@H]1[C@H]([C@H](O)[C@H](O)CO)OC(O)(C(=O)[O-])C[C@@H]1O
- acetate (MNXM26; chebi:30089), C2H3O2, charge -1, SMILES CC(=O)[O-]
- N-Acetyl-O-acetylneuraminate (MNXM740041; seedM:cpd02325)
- H2O (WATER; mnx:WATER), H2O, charge 0, SMILES [H]O[H]

The same reaction in each source database:
- ModelSEED: H2O + N-Acetyl-O-acetylneuraminate = Acetate + H+ + Neu5Ac

Names: N-Acyl-O-acetylneuraminate O-acetylesterase; R01810; sialate O-acetylesterase
EC numbers: 3.1.1.53 (sialate O-acetylesterase)
Source identifiers: ModelSEED rxn01321
MetaNetX MNXR147442
